Signalling family: Signaling by Placenta growth factor
Organism: Homo sapiens
Source: CellPhoneDB v5

Ligand -> receptor pairs (+ joins subunits):
1. PGF -> FLT1+KDR (ligand-receptor)
2. PGF -> NRP1 (ligand-receptor)
3. PGF -> NRP2 (ligand-receptor)
4. PGF -> FLT1 (ligand-receptor)

Ligand-side genes: PGF (Placenta growth factor)
Receptor genes: FLT1 (Vascular endothelial growth factor receptor 1); KDR (Vascular endothelial growth factor receptor 2); NRP1 (Neuropilin-1); NRP2 (Neuropilin-2)